MNXR183104: reaction in the MetaNetX namespace

Reaction: UDP-N-acetyl-alpha-D-galactosamine (MNXM1100890) + IV2Fuc-nLc4Cer (MNXM735737) = UDP (MNXM1102128) + Type II A antigen (MNXM722329)
Not balanced or not checked.
Compounds:
- UDP-N-acetyl-alpha-D-galactosamine (MNXM1100890; chebi:67138), C17H25N3O17P2, charge -2, SMILES CC(=O)N[C@H]1[C@@H](OP(=O)([O-])OP(=O)([O-])OC[C@H]2O[C@@H](N3C=CC(=O)NC3=O)[C@H](O)[C@@H]2O)O[C@H](CO)[C@H](O)[C@@H]1O
- IV2Fuc-nLc4Cer (MNXM735737; seedM:cpd21543)
- UDP (MNXM1102128; chebi:58223), C9H11N2O12P2, charge -3, SMILES O=C1C=CN([C@@H]2O[C@H](COP(=O)([O-])OP(=O)([O-])[O-])[C@@H](O)[C@H]2O)C(=O)N1
- Type II A antigen (MNXM722329; seedM:cpd21542), C59H102N3O32*, charge 0, SMILES [*]C(=O)N[C@@H](CO[C@@H]1O[C@H](CO)[C@@H](O[C@@H]2O[C@H](CO)[C@H](O)[C@H](O[C@@H]3O[C@H](CO)[C@@H](O[C@@H]4O[C@H](CO)[C@H](O)[C@H](O[C@H]5O[C@H](CO)[C@H](O)[C@H](O)[C@H]5NC(C)=O)[C@H]4O[C@@H]4O[C@@H](C)[C@@H](O)[C@@H](O)[C@@H]4O)[C@H](O)[C@H]3NC(C)=O)[C@H]2O)[C@H](O)[C@H]1O)[C@H](O)/C=C/CCCCCCCCCCCCC

The same reaction in each source database:
- ModelSEED rxn39640: UDP-N-acetyl-D-galactosamine + IV2Fuc-nLc4Cer = UDP + Type II A antigen
